# 3alpha-hydroxyglycyrrhetinate dehydrogenase
EC 1.1.1.230
Class: Oxidoreductases > Acting on the CH-OH group of donors > With NAD+ or NADP+ as acceptor
Systematic name: 3alpha-hydroxyglycyrrhetinate:NADP+ 3-oxidoreductase

[Reaction]
* 3alpha-hydroxyglycyrrhetinate + NADP+ = 3-oxoglycyrrhetinate + NADPH + H+

[Reactions in KEGG]
* 3alpha-Hydroxyglycyrrhetinate + NADP+ <=> 3-Oxoglycyrrhetinate + NADPH + H+ (R04099)

[Substrates]
* 3alpha-hydroxyglycyrrhetinate; NADP+

[Products]
* 3-oxoglycyrrhetinate; NADPH; H+

[Comment]
* Highly specific to 3alpha-hydroxy derivatives of glycyrrhetinate and its analogues. Not identical to EC 1.1.1.50 3alpha-hydroxysteroid dehydrogenase (Si-specific).

[History]
* EC 1.1.1.230 created 1990

[References]
* Akao T et al. Purification and properties of 3 alpha-hydroxyglycyrrhetinate dehydrogenase of Clostridium innocuum from human intestine. J Biochem (Tokyo) 103:504-7 (1988) PMID:3164718
